MNXR197981: D-arabinitol:NAD+ 2-oxidoreductase (D-ribulose-forming)

Reaction: D-arabinitol + NAD(+) = NADH + alpha-D-ribulose + H(+)
Mass and charge balanced.
Compounds:
- D-arabinitol (MNXM1018; chebi:18333), C5H12O5, charge 0, SMILES OC[C@@H](O)C(O)[C@H](O)CO
- NAD(+) (MNXM8; chebi:57540), C21H26N7O14P2, charge -1, SMILES NC(=O)C1=CC=C[N+]([C@@H]2O[C@H](COP(=O)([O-])OP(=O)([O-])OC[C@H]3O[C@@H](N4C=NC5=C4N=CN=C5N)[C@H](O)[C@@H]3O)[C@@H](O)[C@H]2O)=C1
- NADH (MNXM10; chebi:57945), C21H27N7O14P2, charge -2, SMILES NC(=O)C1=CN([C@@H]2O[C@H](COP(=O)([O-])OP(=O)([O-])OC[C@H]3O[C@@H](N4C=NC5=C4N=CN=C5N)[C@H](O)[C@@H]3O)[C@@H](O)[C@H]2O)C=CC1
- alpha-D-ribulose (MNXM1371691; chebi:28552), C5H10O5, charge 0, SMILES OC[C@]1(O)OC[C@@H](O)[C@H]1O
- H(+) (MNXM1; mnx:PROTON), H, charge 1, SMILES [H+]
EC numbers: 1.1.1.250 (D-arabinitol 2-dehydrogenase)

The same reaction in each source database:
- KEGG R07134 (D-arabinitol:NAD+ 2-oxidoreductase (D-ribulose-forming)): D-Arabitol + NAD+ <=> D-Ribulose + NADH + H+
- ModelSEED rxn04932 (D-arabinitol:NAD+ 2-oxidoreductase (D-ribulose-forming); D-arabinitol 2-dehydrogenase; D-arabinitol 2-dehydrogenase (ribulose-forming); R07134): NAD + D-Lyxitol = NADH + H+ + D-Ribulose
- ModelSEED rxn15657 (D-arabinitol:NAD+ 2-oxidoreductase (D-ribulose-forming); R07134): NAD + D-Lyxitol = NADH + H+ + alpha-D-Ribulose
